A lipid-related gene of Rattus norvegicus (LIPID MAPS Proteome Database).

KEGG pathways: Carbon metabolism; Glyoxylate and dicarboxylate metabolism; Metabolic pathways; Propanoate metabolism; Valine, leucine and isoleucine degradation
Reactome pathways: Fatty acid, triacylglycerol, and ketone body metabolism; Metabolism; Metabolism of lipids and lipoproteins; Mitochondrial Fatty Acid Beta-Oxidation; Propionyl-CoA catabolism
GO function: methylmalonyl-CoA epimerase activity (IEA)
GO process: L-methylmalonyl-CoA metabolic process (IEA)
GO component: mitochondrion (IEA)
Domains: Glyoxalase/Bleomycin resistance protein/Dihydroxybiphenyl dioxygenase; Methylmalonyl-CoA epimerase

This is Mcee, methylmalonyl CoA epimerase (Rattus norvegicus).